CCN3
Organism: Homo sapiens
Protein name: CCN family member 3

Receptors in cell-cell communication lists:
NOTCH1 (Neurogenic locus notch homolog protein 1): listed by Baccin 2019 (via LIANA), CellPhoneDB (via LIANA), CellTalkDB, Cellinker (via LIANA), ConnectomeDB2025, EMBRACE (via LIANA), LIANA consensus, NicheNet v2, OmniPath ligrecextra, connectomeDB2020; secreted ligand; stimulation; PMID 15906253, 12050162, 24308033, 23331499, 16713569
PLXNA1 (Plexin-A1): listed by CellTalkDB, EMBRACE (via LIANA), LIANA consensus, NicheNet v2, OmniPath ligrecextra; PMID 32196115
ITGA5 (Integrin alpha-5): listed by ConnectomeDB2025; PMID 12695522
ITGA6 (Integrin alpha-6): listed by ConnectomeDB2025; PMID 12695522
ITGAV (Integrin alpha-V): listed by ConnectomeDB2025; PMID 12695522
ITGB1 (Integrin beta-1): listed by ConnectomeDB2025; PMID 12695522
ITGB3 (Integrin beta-3): listed by ConnectomeDB2025; PMID 12695522